trans-2-cis-5-dienoyl-CoA (cpd28604) in ModelSEED biochemistry

formula C27H37N7O17P3RS, charge -4; SMILES */C=C\C/C=C/C(=O)SCCNC(=O)CCNC(=O)[C@H](O)C(C)(C)COP(=O)([O-])OP(=O)([O-])OC[C@H]1O[C@@H](n2cnc3c(N)ncnc32)[C@H](O)[C@@H]1OP(=O)([O-])[O-]

Synonyms: a (2E,5Z)-alka-2,5-dienoyl-CoA; a trans2,cis-5-dienoyl-CoA

MetaCyc trans-2-cis-5-dienoyl-CoA

Formed in:
- O2 + cis-5-enoyl-CoA <=> H2O2 + trans-2-cis-5-dienoyl-CoA (rxn22963, EC 1.3.3.6)
Consumed in:
- trans-2-cis-5-dienoyl-CoA <=> trans-3-cis-5-dienoyl-CoA (rxn22965, EC 5.3.3.8)